Organism: Mus musculus
Source: CORUM 5.0

Subunits:
1. Kif3b
2. Pkd2
3. Pkhd1

Complex: Pkd2-Fpc-Kif3b complex